Crebrf (MGI:MGI:1924378)
Organism: Mus musculus
Type: Gene Ontology causal activity model

Annotated activities:
- Crebrf acts causally upstream of or within positive regulation of prolactin signaling pathway [mutant phenotype: PMID 23071095]
- Crebrf acts causally upstream of or within negative regulation of nuclear receptor-mediated glucocorticoid signaling pathway [direct assay: PMID 23071095]
- Crebrf acts causally upstream of or within maternal behavior [genetic interaction: PMID 23071095]
Other statements:
- Crebrf (located in nuclear body) [direct assay: PMID 23071095]